Curated chemical-gene interactions, Comparative Toxicogenomics Database
Organism: organism not stated

The compound affects the expression of:
- PLAUR, SERPINE1 (PMID 21788198)

The compound results in decreased expression of:
- CCL2 (PMID 21788198)

Compound: zoxamide (MeSH C451427)
